Oleanolic Acid
Sus scrofa, Comparative Toxicogenomics Database, MeSH D009828

Interactions in context:
- Oleanolic Acid inhibits the reaction [Hydrogen Peroxide results in decreased expression of ATR mRNA] (PMID 37706587)
- Oleanolic Acid inhibits the reaction [Hydrogen Peroxide results in increased expression of BAX mRNA] (PMID 37706587)
- Oleanolic Acid inhibits the reaction [Hydrogen Peroxide results in decreased expression of BCL2 mRNA] (PMID 37706587)
- Oleanolic Acid inhibits the reaction [Hydrogen Peroxide results in decreased expression of BCL3 mRNA] (PMID 37706587)
- Oleanolic Acid inhibits the reaction [Hydrogen Peroxide results in increased expression of CASP3 mRNA] (PMID 37706587)
- Oleanolic Acid inhibits the reaction [Hydrogen Peroxide results in increased expression of CCL20 mRNA] (PMID 37706587)
- Oleanolic Acid inhibits the reaction [Hydrogen Peroxide results in increased expression of CCNE1 mRNA] (PMID 37706587)
- Oleanolic Acid inhibits the reaction [Hydrogen Peroxide results in increased expression of DUSP1 mRNA] (PMID 37706587)
- Oleanolic Acid inhibits the reaction [Hydrogen Peroxide results in increased expression of DUSP10 mRNA] (PMID 37706587)
- Oleanolic Acid inhibits the reaction [Hydrogen Peroxide results in increased expression of EDN1 mRNA] (PMID 37706587)
- Oleanolic Acid inhibits the reaction [Hydrogen Peroxide results in decreased expression of EGFR mRNA] (PMID 37706587)
- Oleanolic Acid inhibits the reaction [Hydrogen Peroxide results in increased expression of FGF18 mRNA] (PMID 37706587)
- Oleanolic Acid inhibits the reaction [Hydrogen Peroxide results in increased expression of FGF8 mRNA] (PMID 37706587)
- Oleanolic Acid inhibits the reaction [Hydrogen Peroxide results in increased expression of FOS mRNA] (PMID 37706587)
- Oleanolic Acid inhibits the reaction [Hydrogen Peroxide results in increased expression of GADD45B mRNA] (PMID 37706587)
- Oleanolic Acid inhibits the reaction [Hydrogen Peroxide results in increased expression of GADD45G mRNA] (PMID 37706587)
- Oleanolic Acid inhibits the reaction [Hydrogen Peroxide results in increased expression of HSPA1L mRNA] (PMID 37706587)
- Oleanolic Acid inhibits the reaction [Hydrogen Peroxide results in decreased expression of IGF1R mRNA] (PMID 37706587)
- Oleanolic Acid inhibits the reaction [Hydrogen Peroxide results in increased expression of IL15 mRNA] (PMID 37706587)
- Oleanolic Acid inhibits the reaction [Hydrogen Peroxide results in increased expression of JUN mRNA] (PMID 37706587)
- Oleanolic Acid inhibits the reaction [Hydrogen Peroxide results in increased expression of JUN protein] (PMID 37706587)
- Oleanolic Acid inhibits the reaction [Hydrogen Peroxide results in increased expression of JUNB mRNA] (PMID 37706587)
- Oleanolic Acid inhibits the reaction [Hydrogen Peroxide results in increased expression of LIF mRNA] (PMID 37706587)
- [Oleanolic Acid co-treated with Hydrogen Peroxide] results in increased expression of MAP2K4 mRNA (PMID 37706587)
- [Oleanolic Acid co-treated with Hydrogen Peroxide] results in increased expression of MAP3K5 mRNA (PMID 37706587)
- Oleanolic Acid inhibits the reaction [Hydrogen Peroxide results in increased expression of MMP14 mRNA] (PMID 37706587)
- Oleanolic Acid inhibits the reaction [Hydrogen Peroxide results in increased expression of NFKBIA mRNA] (PMID 37706587)
- Oleanolic Acid inhibits the reaction [Hydrogen Peroxide results in increased expression of PPM1D mRNA] (PMID 37706587)
- Oleanolic Acid inhibits the reaction [Hydrogen Peroxide results in increased expression of SOCS3 mRNA] (PMID 37706587)
- Oleanolic Acid inhibits the reaction [Hydrogen Peroxide results in increased expression of TNFAIP3 mRNA] (PMID 37706587)

Effects on cell and tissue processes:
- Oleanolic Acid inhibits the reaction [Hydrogen Peroxide results in increased apoptotic process], in Jejunum, Enterocytes, Cell Line (PMID 37706587)
- Oleanolic Acid inhibits the reaction [Hydrogen Peroxide results in decreased cellular metabolic process], in Jejunum, Enterocytes, Cell Line (PMID 37706587)
